# Interferon-inducible GTPase 5 (gene IRGC, UniProt Q6NXR0, HMDBP08455, locus 19q13.31); also called Immunity-related GTPase cinema 1

Organism: Homo sapiens
EC: 3.6.5.-
Location: Cytoplasmic
General function: Involved in GTP binding
Domains: IIGP (PF05049)

## Associated metabolites
Guanosine triphosphate; Water; Guanosine diphosphate; Phosphate

## Gene Ontology
Cellular component: membrane
Component: membrane; cell part
Function: gtp binding; guanyl ribonucleotide binding; guanyl nucleotide binding; nucleotide binding; binding; purine nucleotide binding; catalytic activity; hydrolase activity; hydrolase activity, acting on acid anhydrides
Molecular function: hydrolase activity, acting on acid anhydrides; GTP binding

## References
PMID 15489334, PMID 15057824